Possible Homo sapiens genes, matched automatically to the figure's text: SOX9, SOX10, FGF10, FGFR2, COL2A1, COL9A1

Caption: Model of Sox9, Sox10 and FGF function during lacrimal gland branching morphogenesis. (A) Sox9 controls the initial budding and the elongation of the lacrimal bud; Sox10 is activated by Sox9 and continues the elongation and branching of the lacrimal bud and controls the formation of secretory acini. (B) Fgf10 regulates the expression of Sox9 and Sox10. In turn, Sox9 regulates the expression of heparan sulfate-synthesizing enzymes (HSSE), which are required for the synthesis and function of heparan sulfate (HS), to promote FGF signaling. Sox9 and FGF signaling regulate ECM components, which may contribute to the formation and elongation of the lacrimal bud. Identifying the Sox10-specific pathways in the lacrimal buds will require further exploration.
Paper: FGF signaling activates a Sox9-Sox10 pathway for the formation and branching morphogenesis of mouse ocular glands. Ziyan Chen, et al. Development. 2014 Jul;141(13):2691-2701. PMC4067963, F10
Pathway figure: Model of Sox9, Sox10 and FGF function during lacrimal gland branching morphogenesis
